 N-acetylglucosaminyldiphosphodolichol N-acetylglucosaminyltransferase

Organism: Saccharomyces cerevisiae S288C

Subunits
UDP-N-acetylglucosamine transferase Alg13p subunit (ALG13, UniProt P53178), EC 2.4.1.141. Involved in protein N-glycosylation. Essential for the second step of the dolichol-linked oligosaccharide pathway.
UDP-N-acetylglucosamine transferase subunit ALG14 (ALG14, UniProt P38242). Involved in protein N-glycosylation. Essential for the second step of the dolichol-linked oligosaccharide pathway. Anchors the catalytic subunit ALG13 to the ER.

Reactions catalysed
 N-acetyl-α-D-glucosaminyl-diphosphodolichol + Uridine diphosphate-N-acetylglucosamine => (N-Acetylglucosaminyl)2-diphosphodolichol + UDP + Hydrogen Ion